SYMPK (Homo sapiens): relations recorded in Comparative Toxicogenomics Database

SYMPK is affected by 17beta-estradiol [PMID 19698761]; 2,2',4,4',5,5'-hexachlorobiphenyl [PMID 23146750]; 2,2',4,4'-Tetrabromodiphenyl ether [PMID 23146750]; 2,4,6-tribromophenol [PMID 31675489]; 3,3',4,4',5-pentachlorobiphenyl [PMID 23146750]; 3,3',5,5'-tetrabromobisphenol A [PMID 31675489]; 5-fluorouracil [PMID 16709241]; Aflatoxin B2 alpha [PMID 30157460]; FR900359 [PMID 37730182]; acrylamide [PMID 32763439]; afimoxifene [PMID 19698761]; aflatoxin B1 [PMID 27153756]; all-trans-retinoic acid [PMID 15498508]; aristolochic acid A [PMID 33212167]; benzo[a]pyrene [PMID 27901495]; benzo[e]pyrene [PMID 30157460]; bisphenol A [PMID 23146750, 31675489, 37567409]; cadmium dichloride [PMID 25851441]; caffeine [PMID 35688186]; decabromodiphenyl ether [PMID 31675489]; dicrotophos [PMID 28302478]; doxorubicin [PMID 29803840]; formaldehyde [PMID 20655997]; hydroquinone O-beta-D-glucopyranoside [PMID 17103032]; ivermectin [PMID 32959892].
SYMPK is affected by kojic acid [PMID 16595896]; methapyrilene [PMID 30157460]; methyl methanesulfonate [PMID 23649840]; paracetamol [PMID 22230336]; perfluorooctanoic acid [PMID 23146750]; silicon dioxide [PMID 23806026]; sunitinib [PMID 31533062]; tamibarotene [PMID 15498508]; urethane [PMID 28818685]; valproic acid [PMID 29154799].